Methylamine degradation in Paracoccus denitrificans (strain Pd 1222)

Class: One-carbon metabolism

Member: Methylamine utilization protein MauG, gene mauG (Pden_4736), UniProt Q51658, EC 1.-.-.-
  Location: Periplasm
  Function: Involved in methylamine metabolism. Essential for the maturation of the beta subunit of MADH, presumably via a step in the biosynthesis of tryptophan tryptophylquinone (TTQ), the cofactor of MADH.
Member: Methylamine utilization ferredoxin-type protein MauM, gene mauM (Pden_4737), UniProt Q51659
  Function: Involved in electron transfer.
Member: Methylamine utilization ferredoxin-type protein MauN, gene mauN (Pden_4738), UniProt Q51660
  Function: Involved in electron transfer.
